Enzyme: Transferred to 1.1.1.239
EC 1.1.1.63
Class: Oxidoreductases > Acting on the CH-OH group of donors > With NAD+ or NADP+ as acceptor

## Comment
- Transferred entry: testosterone 17beta-dehydrogenase. Now EC 1.1.1.239, 3alpha(17beta)-hydroxysteroid dehydrogenase (NAD+)

## History
- EC 1.1.1.63 created 1965, deleted 2012
